MNXR134235: L-lysine:beta-alanine ligase (AMP-forming)

Reaction: beta-alanyl-L-lysine + diphosphate + H(+) + AMP = L-lysine + beta-alanine + ATP
Mass and charge balanced.
Compounds:
- beta-alanyl-L-lysine (MNXM1103780; chebi:143161), C9H20N3O3, charge 1, SMILES [NH3+]CCCC[C@H](NC(=O)CC[NH3+])C(=O)[O-]
- diphosphate (MNXM11; chebi:33019), HO7P2, charge -3, SMILES [H]OP(=O)([O-])OP(=O)([O-])[O-]
- H(+) (MNXM1; mnx:PROTON), H, charge 1, SMILES [H+]
- AMP (MNXM728294; chebi:456215), C10H12N5O7P, charge -2, SMILES NC1=NC=NC2=C1N=CN2[C@@H]1O[C@H](COP(=O)([O-])[O-])[C@@H](O)[C@H]1O
- L-lysine (MNXM1364268; chebi:32551), C6H15N2O2, charge 1, SMILES [NH3+]CCCC[C@H]([NH3+])C(=O)[O-]
- beta-alanine (MNXM144; chebi:57966), C3H7NO2, charge 0, SMILES [NH3+]CCC(=O)[O-]
- ATP (MNXM3; chebi:30616), C10H12N5O13P3, charge -4, SMILES NC1=NC=NC2=C1N=CN2[C@@H]1O[C@H](COP(=O)([O-])OP(=O)([O-])OP(=O)([O-])[O-])[C@@H](O)[C@H]1O
EC numbers: 6.3.2.11 (carnosine synthase)

The same reaction in each source database:
- ModelSEED rxn00659 (L-lysine:beta-alanine ligase (AMP-forming); L-Lysine:beta-alanine ligase (AMP-forming); R00910): ATP + L-Lysine + beta-Alanine = PPi + AMP + 2 H+ + beta-Alanyl-L-lysine
